Increase, Damage-associated molecular pattern release
Key event 1898, AOP-Wiki

Level of organisation: Tissue

Part of:
- Dysregulated prolonged Toll Like Receptor 9 (TLR9) activation leading to Multi Organ Failure involving Acute Respiratory Distress Syndrome (ARDS) (AOP 377, as key event)